Regulator: UBE2E1
Type: protein
Organism: Homo sapiens
Identifier: P51965
Protein name: Ubiquitin-conjugating enzyme E2 E1

Targets:
1. UBE2E1 up-regulates the activity of MPG by binding. PMID 25207814
2. UBE2E1 up-regulates the activity of RNF167 by binding. PMID 16314844
3. UBE2E1 up-regulates the activity of ZSWIM2 by binding. PMID 16522193